# Opsin receptors
Organism: Homo sapiens
Source: scConnect, family

Members (7):
OPN1LW, OPN1MW, OPN1SW, OPN3, OPN4, OPN5, RHO